MNXR171540: reaction in the MetaNetX namespace

Reaction: NADH + H(+) + (1R,3R)-chrysanthemal = (R,R)-chrysanthemol + NAD(+)
Mass and charge balanced.
EC numbers: 1.1.1

The same reaction in each source database:
- MetaCyc RXN-20922: (R,R)-chrysanthemol + NAD+ => (R,R)-chrysanthemal + NADH + H+
- Rhea 60668: (R,R)-chrysanthemol + NAD(+) = (1R,3R)-chrysanthemal + NADH + H(+)
